UTP3: pathway-derived functional interactions
Reactome functional interaction network. Organism: Homo sapiens.

UTP3 is acted on by [activation, catalysis] EXOSC10, EXOSC5, MTREX, XRN2.
UTP3 is acted on by [activation, same complex, shared input] FCF1, HEATR1, NOL11, NOL6, RPS14, RPS2, RPS6, RPS7, RPS9, RRP36, RRP7A, UTP15, UTP18, UTP4, WDR43, WDR75.
UTP3 is acted on by [activation] BOP1, FTSJ3, NCL, NIP7, NOL12, RBM28, RPS11, RPS13, RPS15A, RPS16, RPS23, RPS24, RPS27, RPS27L, RPS28, RPS3A, RPS5, RPS8, RRP1.
UTP3 is acted on by [catalysis] C1D, EXOSC1, EXOSC2, EXOSC3, EXOSC4, EXOSC6, EXOSC7, EXOSC8, EXOSC9, MPHOSPH6.
UTP3 is acted on by [expression control] CTCF.
UTP3 is functionally linked, without direction, to [same complex] BMS1, DCAF13, DDX47, DDX49, DDX52, DHX37, EMG1, FBL, IMP3, IMP4, KRR1, MPHOSPH10, NOC4L, NOP14, NOP56, NOP58, PDCD11, PWP2, RCL1, RRP9, SNU13, TBL3, UTP11, UTP14A, UTP20, UTP25, UTP6, WDR3, WDR36, WDR46.